MNXR201617: reaction in the MetaNetX namespace

Reaction: succinate (MNXM25) [side 1] + malonate (MNXM730881) [side 2] = succinate (MNXM25) [side 2] + malonate (MNXM730881) [side 1]
Mass and charge balanced. Transport between compartments.
Compounds:
- succinate (MNXM25; chebi:30031), C4H4O4, charge -2, SMILES O=C([O-])CCC(=O)[O-]
- malonate (MNXM730881; chebi:15792), C3H2O4, charge -2, SMILES O=C([O-])CC(=O)[O-]

The same reaction in each source database:
- Rhea 71667: malonate(out) + succinate(in) = malonate(in) + succinate(out)
